Curated chemical-gene interactions, Comparative Toxicogenomics Database
Organism: Homo sapiens

Interactions in context:
- the compound inhibits the reaction [cyclohexyl methylphosphonofluoridate binds to and results in decreased activity of ACHE protein] (PMID 22975155)
- the compound inhibits the reaction [cyclohexyl methylphosphonofluoridate results in decreased activity of ACHE protein] (PMID 21930118)
- the compound inhibits the reaction [Paraoxon binds to and results in decreased activity of ACHE protein] (PMID 22975155)
- the compound inhibits the reaction [Paraoxon results in decreased activity of ACHE protein] (PMID 21930118)
- the compound inhibits the reaction [Sarin binds to and results in decreased activity of ACHE protein] (PMID 22975155)
- the compound inhibits the reaction [Sarin results in decreased activity of ACHE protein] (PMID 21930118)
- the compound inhibits the reaction [tabun results in decreased activity of ACHE protein] (PMID 21930118, 22960624)
- the compound inhibits the reaction [VX-agent binds to and results in decreased activity of ACHE protein] (PMID 22975155)
- the compound inhibits the reaction [VX-agent results in decreased activity of ACHE protein] (PMID 21930118)

Compound: isonitrosoacetone (MeSH C569115)
